CD36 (Homo sapiens): relations recorded in Comparative Toxicogenomics Database
This database curates links between chemicals and genes. Its gene-to-gene pairs are inferred by rule, often only because both genes are linked to the same chemical, so the cited papers may not show a direct effect.

CD36 catalyses a step that follows the step catalysed by FASN [PMID 18723500, 25745068].
CD36 changes the state of BAK1 [PMID 34006824, 35380827]; BAX [PMID 34006824, 35380827]; BID [PMID 21075133, 35380827]; CASP3 [PMID 21467747, 22976841, 26844784, 31588057, 34006824, 34303733 and 3 more]; CCL2 [PMID 32219433, 35380827]; CCL7 [PMID 32219433, 35380827]; CXCL8 [PMID 21075133, 35380827]; CYP3A7 [PMID 35380827]; ESR1 [PMID 21163906, 33111528, 35380827]; IFNG [PMID 21075133, 21327619, 35380827]; IGF1 [PMID 31923581, 35380827]; IL10 [PMID 21075133, 35380827]; IL1B [PMID 35380827]; IL4 [PMID 21075133, 35380827]; IL6 [PMID 21075133, 35380827]; INS [PMID 35380827, 35457000]; MMP2 [PMID 35380827]; NR1I2 [PMID 33049310, 35380827]; PARP1 [PMID 26844784, 31588057, 34006824, 35380827, 35934180]; PPARG [PMID 24998974, 33049310, 35380827, 35752307]; PPID [PMID 34006824, 35380827]; PTK2 [PMID 22976841, 27413105, 29601859, 35380827]; PTPN11 [PMID 27572461, 35380827]; THRA [PMID 24819616, 33049310, 35380827]; THRB [PMID 33049310, 35380827].
CD36 changes the state of TNF [PMID 21075133, 35380827]; TSHB [PMID 27219111, 35380827]; TTR [PMID 27528273, 31077750, 35380827].
CD36 controls expression of PPARG [PMID 34599948].
CD36 has its expression controlled by ANGPTL4 [PMID 28842503]; CEBPB [PMID 28038998]; HIF1A [PMID 19640849]; IL1B [PMID 32613381]; INS [PMID 32613381]; MIR192 [PMID 28483554]; NR1I2 [PMID 22790967, 28058446, 29425287]; NR1I3 [PMID 28058446]; NR3C1 [PMID 35589016]; PIK3R1 [PMID 19640849]; PPARG [PMID 16380219, 17458857, 22124178, 26643070, 27358406, 31778932 and 1 more]; SULT2A1 [PMID 24755147]; TNF [PMID 32613381].
CD36 is affected by (24S)-24-hydroxycholesterol [PMID 24802026]; 1-chloro-2,4-dinitrobenzene [PMID 17374397, 21404309]; 17beta-estradiol [PMID 18191855, 19619570, 25878060, 31352104]; 2,2',4,4'-Tetrabromodiphenyl ether [PMID 29523931, 30294300, 35575305]; 2,3,7,8-tetrachlorodibenzodioxine [PMID 15328365, 15800033, 16120747, 16960034, 17101203, 19619570 and 17 more]; 2-(2-amino-3-methoxyphenyl)chromen-4-one [PMID 27358406, 28038998]; 27-Hydroxycholesterol [PMID 24802026]; 4,4'-sulfonyldiphenol [PMID 27685785, 30145421, 30951980, 31778932]; 4-(ethoxymethylene)-2-phenyloxazol-5-one [PMID 17374397, 21404309]; 5-methyl-4-oxido-2-pyrazin-4-iumcarboxylic acid [PMID 25352640]; 7alpha-hydroxycholesterol [PMID 24802026]; 9-cis-retinoic acid [PMID 17475839]; AICA ribonucleotide [PMID 28038998]; Alisol B [PMID 35745142]; Arsenic [PMID 32525701]; Arsenic Trioxide [PMID 21315065]; Bisphenol B [PMID 32387340, 34186270]; Diallyl sulfide [PMID 33007364]; GW 4064 [PMID 30611723]; GW 7647 [PMID 30611723]; GW 9662 [PMID 17475839, 19888466, 30218697]; Glucose [PMID 32613381, 36156098]; Gold [PMID 36057382]; L-methionine [PMID 18952117, 25712622, 28163111, 28973532]; LY294002 [PMID 19640849, 25712622].
CD36 is affected by N-acetyl-L-cysteine [PMID 33007364, 35622622, 36534932]; N-benzyloxycarbonyl-L-leucyl-L-leucyl-L-leucinal [PMID 36534932]; Niacin [PMID 24767308]; Nicotinic acid [PMID 24767308]; Resveratrol [PMID 17938187, 21715682, 23041272, 24170104]; Rosiglitazone [PMID 12554792, 15183127, 15381068, 15619071, 15735429, 15997096 and 21 more]; Sodium oleate [PMID 32613381]; Thioctic Acid [PMID 21315065]; U0126 [PMID 27358406]; Vanadium [PMID 19000753]; acetylsalicylic acid [PMID 15140583, 15381054]; afimoxifene [PMID 27358406]; aflatoxin B1 [PMID 19770486, 21641981, 22100608, 27153756]; all-trans-retinoic acid [PMID 16505366, 33167477]; allopurinol [PMID 32535746]; aluminium oxide [PMID 19464052]; amentoflavone [PMID 34599948]; amiodarone [PMID 24535564, 29248575, 32535746, 34259586]; anandamide [PMID 17360047]; apocynin [PMID 19640849]; atorvastatin [PMID 15183127, 16386711]; benzo[a]pyrene [PMID 22316170, 27901495, 32417428]; berberine [PMID 28038998, 29408570]; bezafibrate [PMID 11473052, 12759900, 12782154, 17118139, 19124612]; bifenthrin [PMID 29554630].
CD36 is affected by bisdemethoxycurcumin [PMID 23386263]; bisphenol A [PMID 25594700, 25748669, 25878060, 27685785, 28483554, 30145421 and 8 more]; bisphenol F [PMID 34186270]; candesartan [PMID 22124178]; carcinogenic agent [PMID 22269147]; choline [PMID 17616785, 18952117, 25712622, 28163111, 28973532]; cobalt dichloride [PMID 19640849]; copper(II) sulfate [PMID 12860252, 19549813]; crocidolite asbestos [PMID 24160326]; curcumin [PMID 16713233, 23386263, 23603106]; cyclosporin A [PMID 19770486, 25562108, 34681664]; cyproconazole; demethoxycurcumin [PMID 23386263]; desferrioxamine B [PMID 24170104]; dexamethasone [PMID 10614771, 14618091, 20032058, 21041162, 25047013, 31053639 and 1 more]; dibutyl phthalate [PMID 30218697]; dimethylarsinic acid [PMID 23221991]; dioxygen [PMID 19640849, 22629407]; disulfiram [PMID 32712770]; dorsomorphin [PMID 36534932]; doxorubicin [PMID 29803840]; entinostat [PMID 27188386]; eugenol [PMID 17374397]; fenofibrate [PMID 16707586, 17118139, 25572481, 32613381]; formaldehyde [PMID 27664576].
CD36 is affected by fulvestrant [PMID 31601247]; hexadecanoic acid [PMID 16380219, 17458857, 32613381, 36347319]; ibuprofen [PMID 12664607]; indometacin [PMID 32535746]; isosilybin [PMID 36347319]; lificiguat [PMID 19640849]; losartan [PMID 22124178]; malathion [PMID 32069766]; malonaldehyde; methapyrilene [PMID 28935588]; methotrexate [PMID 32535746]; mifepristone [PMID 17584828, 35589016]; myxothiazol [PMID 19640849]; nickel atom [PMID 24768652, 25583101]; nickel sulfate [PMID 16780908, 17374397]; nitenpyram [PMID 35568224]; oleic acid [PMID 30611723, 36347319, 38092172]; paraquat [PMID 34681664]; perfluorooctane-1-sulfonic acid [PMID 18692542, 21705711, 21723365, 31926186, 35337807]; perfluorooctanoic acid [PMID 16221955, 19162173, 21723365, 28049043, 28511854, 30657992 and 5 more]; phorbol 13-acetate 12-myristate [PMID 12664607, 16407258, 16484594, 21315065, 23386263, 24746987 and 3 more]; pioglitazone [PMID 15381068, 16484506, 17143554, 19048458, 20723549, 26643070 and 2 more]; propiconazole [PMID 30989312]; quercetin [PMID 24802026, 25712622]; reactive oxygen species [PMID 19640849].
CD36 is affected by rotenone [PMID 19640849, 29955902]; saroglitazar [PMID 32613381]; silicon dioxide [PMID 25351596]; sirolimus [PMID 17016853, 19640849]; sodium arsenate [PMID 23221991]; sodium arsenite [PMID 25879800]; sodium dichromate [PMID 17685462, 24612858]; succimer [PMID 26378955]; sunitinib [PMID 31533062]; tamibarotene [PMID 16484594]; tamoxifen [PMID 9717954, 27358406]; tebuconazole [PMID 30989312]; telmisartan [PMID 22124178]; tetracycline; theophylline [PMID 16083514]; titanium dioxide [PMID 24746987]; tolcapone [PMID 29688484]; triclosan [PMID 34681664]; troglitazone [PMID 11089532, 11231916, 14977855, 18155510, 20854809, 21515302 and 6 more]; urethane [PMID 28818685]; valproic acid [PMID 23179753, 24535564, 25716160, 28138970, 29501571, 33007364 and 1 more]; wortmannin [PMID 19640849]; zinc oxide [PMID 24746987]; zinc sulfate [PMID 32712770]; ziram [PMID 32712770].
CD36 is in a complex with HIF1A; NR3C1; PPARG.